iECSP_1301: genome-scale metabolic model of Escherichia coli O157:H7 str. TW14359
A model in the BiGG Models knowledgebase.

The model has 2712 reactions, 1920 metabolites and 1298 genes. Metabolites by compartment: cytosol 1063, periplasm 472, extracellular space 385.

Subsystems (reactions, genes):
- Extracellular exchange: 384, 0
- Transport, Inner Membrane: 324, 239
- Transport, Outer Membrane Porin: 271, 7
- Glycerophospholipid Metabolism: 246, 24
- Cofactor and Prosthetic Group Biosynthesis: 228, 180
- Alternate Carbon Metabolism: 172, 142
- Nucleotide Salvage Pathway: 140, 77
- Cell Envelope Biosynthesis: 132, 49
- Inorganic Ion Transport and Metabolism: 117, 72
- Lipopolysaccharide Biosynthesis / Recycling: 56, 43
- Membrane Lipid Metabolism: 52, 14
- Oxidative Phosphorylation: 51, 90
- Transport, Outer Membrane: 46, 24
- Arginine and Proline Metabolism: 41, 40
- Murein Recycling: 38, 29
- Unassigned: 27, 34
- Purine and Pyrimidine Biosynthesis: 26, 22
- Tyrosine, Tryptophan, and Phenylalanine Metabolism: 23, 24
- tRNA Charging: 22, 23
- Glycolysis/Gluconeogenesis: 22, 32
- Threonine and Lysine Metabolism: 19, 19
- Transport Outer Membrane Porin: 19, 5
- Valine, Leucine, and Isoleucine Metabolism: 16, 15
- Murein Biosynthesis: 15, 10
- Transport: 15, 14
- Cysteine Metabolism: 14, 25
- Methionine Metabolism: 14, 13
- Citric Acid Cycle: 14, 21
- Glycine and Serine Metabolism: 14, 14
- Pentose Phosphate Pathway: 12, 12
- Reactions with no subsystem: 12, 11
- Pyruvate Metabolism: 11, 38
- Transport; Inner Membrane: 11, 0
- Alanine and Aspartate Metabolism: 10, 13
- Nitrogen Metabolism: 10, 15
- Histidine Metabolism: 10, 9
- Methylglyoxal Metabolism: 9, 8
- Folate Metabolism: 9, 10
- Anaplerotic Reactions: 8, 9
- Intracellular demand: 7, 0
- Exchange: 7, 5
- Glutamate Metabolism: 5, 8
- Transport Inner Membrane: 5, 2
- Biomass and maintenance functions: 4, 2
- Glyoxylate Metabolism: 4, 4
- Alternate Carbon source: 4, 6
- Lysine Metabolism: 3, 3
- penicillin breakdown: 2, 4
- Lipopolysaccharide Biosynthesis Recycling: 2, 6
- Translation: 1, 1
- Transport Outer Membrane: 1, 5
- Histidine metabolism: 1, 0
- Glutamate metabolism: 1, 2
- Tryptophan metabolism: 1, 1
- Benzoate degradation: 1, 1
- purine metabolism: 1, 1
- Urea Cycle: 1, 3
- Aromatic Acid Breakdown: 1, 4

Biomass reaction E. coli biomass objective function (iJO1366) - WT - with 53.95 GAM estimate: 0.000223 10-Formyltetrahydrofolate [cytosol] + 0.000223 2-Demethylmenaquinol 8 [cytosol] + 2.5e-05 [2Fe-2S] iron-sulfur cluster [cytosol] + 0.000248 [4Fe-4S] iron-sulfur cluster [cytosol] + 0.000223 5-Methyltetrahydrofolate [cytosol] + 0.000279 Acetyl-CoA [cytosol] + 0.000223 Adenosylcobalamin [cytosol] + 0.499149 L-Alanine [cytosol] + 0.000223 S-Adenosyl-L-methionine [cytosol] + 0.28742 L-Arginine [cytosol] + 0.234232 L-Asparagine [cytosol] + 0.234232 L-Aspartate [cytosol] + 54.12 ATP [cytosol] + 0.000116 Bis-molybdopterin guanine dinucleotide [cytosol] + 2e-06 Biotin [cytosol] + 0.004952 Calcium [cytosol] + 0.000223 Chorismate [cytosol] + 0.004952 Chloride [cytosol] + 0.002944 Cardiolipin (tetrahexadecanoyl, n-C16:0) [periplasm] + 0.00229 Cardiolipin (tetrahexadec-9-enoyl, n-C16:1) [periplasm] + 0.00118 Cardiolipin (tetraoctadec-11-enoyl, n-C18:1) [periplasm] + 0.000168 Coenzyme A [cytosol] + 2.4e-05 Co2+ [cytosol] + 0.008151 Core oligosaccharide lipid A [extracellular space] + 0.129799 CTP [cytosol] + 0.000674 Copper [cytosol] + 0.088988 L-Cysteine [cytosol] + 0.024805 DATP [cytosol] + 0.025612 DCTP [cytosol] + 0.025612 DGTP [cytosol] + 0.024805 DTTP [cytosol] + 0.000223 Enterochelin [cytosol] + 0.000223 Flavin adenine dinucleotide oxidized [cytosol] + 0.006388 Fe2+ [cytosol] + 0.007428 Iron (Fe3+) [cytosol] + 0.255712 L-Glutamine [cytosol] + 0.255712 L-Glutamate [cytosol] + 0.595297 Glycine [cytosol] + 0.154187 Glycogen [cytosol] + 0.000223 Reduced glutathione [cytosol] + 0.209121 GTP [cytosol] + 48.7529 H2O [cytosol] + 0.000223 Heme O [cytosol] + 0.092056 L-Histidine [cytosol] + 0.282306 L-Isoleucine [cytosol] + 0.18569 Potassium [cytosol] + 0.437778 L-Leucine [cytosol] + 3e-06 Lipoate (protein bound) [cytosol] + 0.333448 L-Lysine [cytosol] + 3.1e-05 Malonyl CoA [cytosol] + 0.149336 L-Methionine [cytosol] + 0.008253 Magnesium [cytosol] + 0.000223 5,10-Methylenetetrahydrofolate [cytosol] + 0.000658 Manganese [cytosol] + 7e-06 Molybdate [cytosol] + 7e-06 Molybdopterin cytosine dinucleotide [cytosol] + 7e-06 Molybdopterin guanine dinucleotide [cytosol] + 0.000223 Menaquinol 8 [cytosol] + 0.001345 Two linked disacharide tripeptide murein units (uncrosslinked, middle of chain) [periplasm] + 0.000605 Two disacharide linked murein units, tripeptide crosslinked tetrapeptide (A2pm->D-ala) (middle of chain) [periplasm] + 0.005381 Two linked disacharide tetrapeptide murein units (uncrosslinked, middle of chain) [periplasm] + 0.005448 Two disacharide linked murein units, tetrapeptide corsslinked tetrapeptide (A2pm->D-ala) (middle of chain) [periplasm] + 0.000673 Three disacharide linked murein units (tetrapeptide crosslinked tetrapeptide (A2pm->D-ala) & tetrapeptide corsslinked tetrapeptide (A2pm->D-ala)) (middle of chain) [periplasm] + 0.001787 Nicotinamide adenine dinucleotide [cytosol] + 4.5e-05 Nicotinamide adenine dinucleotide - reduced [cytosol] + 0.000112 Nicotinamide adenine dinucleotide phosphate [cytosol] + 0.000335 Nicotinamide adenine dinucleotide phosphate - reduced [cytosol] + 0.012379 Ammonium [cytosol] + 0.000307 Nickel [cytosol] + 0.012366 Phosphatidylethanolamine (dihexadecanoyl, n-C16:0) [cytosol] + 0.031798 Phosphatidylethanolamine (dihexadecanoyl, n-C16:0) [periplasm] + 0.009618 Phosphatidylethanolamine (dihexadec-9enoyl, n-C16:1) [cytosol] + 0.024732 Phosphatidylethanolamine (dihexadec-9enoyl, n-C16:1) [periplasm] + 0.004957 Phosphatidylethanolamine (dioctadec-11-enoyl, n-C18:1) [cytosol] + 0.012747 Phosphatidylethanolamine (dioctadec-11-enoyl, n-C18:1) [periplasm] + 0.005707 Phosphatidylglycerol (dihexadecanoyl, n-C16:0) [cytosol] + 0.004892 Phosphatidylglycerol (dihexadecanoyl, n-C16:0) [periplasm] + 0.004439 Phosphatidylglycerol (dihexadec-9-enoyl, n-C16:1) [cytosol] + 0.003805 Phosphatidylglycerol (dihexadec-9-enoyl, n-C16:1) [periplasm] + 0.002288 Phosphatidylglycerol (dioctadec-11-enoyl, n-C18:1) [cytosol] + 0.001961 Phosphatidylglycerol (dioctadec-11-enoyl, n-C18:1) [periplasm] + 0.180021 L-Phenylalanine [cytosol] + 0.000223 Protoheme [cytosol] + 0.214798 L-Proline [cytosol] + 0.03327 Putrescine [cytosol] + 0.000223 Pyridoxal 5'-phosphate [cytosol] + 0.000223 Ubiquinol-8 [cytosol] + 0.000223 Riboflavin [cytosol] + 0.209684 L-Serine [cytosol] + 0.000223 Siroheme [cytosol] + 0.004126 Sulfate [cytosol] + 0.006744 Spermidine [cytosol] + 9.8e-05 Succinyl-CoA [cytosol] + 0.000223 5,6,7,8-Tetrahydrofolate [cytosol] + 0.000223 Thiamine diphosphate [cytosol] + 0.246506 L-Threonine [cytosol] + 0.055234 L-Tryptophan [cytosol] + 0.133993 L-Tyrosine [cytosol] + 5.5e-05 Undecaprenyl diphosphate [cytosol] + 0.140101 UTP [cytosol] + 0.411184 L-Valine [cytosol] + 0.000324 Zinc [cytosol] => 53.95 ADP [cytosol] + 53.95 H+ [cytosol] + 53.9459 Phosphate [cytosol] + 0.749831 Diphosphate [cytosol]

Biomass reaction E. coli biomass objective function (iJO1366) - core - with 53.95 GAM estimate: 0.000223 10-Formyltetrahydrofolate [cytosol] + 2.6e-05 [2Fe-2S] iron-sulfur cluster [cytosol] + 0.000223 2-Octaprenyl-6-hydroxyphenol [cytosol] + 0.00026 [4Fe-4S] iron-sulfur cluster [cytosol] + 0.513689 L-Alanine [cytosol] + 0.000223 S-Adenosyl-L-methionine [cytosol] + 0.295792 L-Arginine [cytosol] + 0.241055 L-Asparagine [cytosol] + 0.241055 L-Aspartate [cytosol] + 54.1248 ATP [cytosol] + 0.000122 Bis-molybdopterin guanine dinucleotide [cytosol] + 2e-06 Biotin [cytosol] + 0.005205 Calcium [cytosol] + 0.005205 Chloride [cytosol] + 0.000576 Coenzyme A [cytosol] + 2.5e-05 Co2+ [cytosol] + 0.133508 CTP [cytosol] + 0.000709 Copper [cytosol] + 0.09158 L-Cysteine [cytosol] + 0.026166 DATP [cytosol] + 0.027017 DCTP [cytosol] + 0.027017 DGTP [cytosol] + 0.026166 DTTP [cytosol] + 0.000223 Flavin adenine dinucleotide oxidized [cytosol] + 0.006715 Fe2+ [cytosol] + 0.007808 Iron (Fe3+) [cytosol] + 0.26316 L-Glutamine [cytosol] + 0.26316 L-Glutamate [cytosol] + 0.612638 Glycine [cytosol] + 0.215096 GTP [cytosol] + 48.6015 H2O [cytosol] + 0.094738 L-Histidine [cytosol] + 0.290529 L-Isoleucine [cytosol] + 0.195193 Potassium [cytosol] + 0.019456 KDO(2)-lipid IV(A) [extracellular space] + 0.450531 L-Leucine [cytosol] + 0.343161 L-Lysine [cytosol] + 0.153686 L-Methionine [cytosol] + 0.008675 Magnesium [cytosol] + 0.000223 5,10-Methylenetetrahydrofolate [cytosol] + 0.000691 Manganese [cytosol] + 7e-06 Molybdate [cytosol] + 0.013894 Two disacharide linked murein units, pentapeptide crosslinked tetrapeptide (A2pm->D-ala) (middle of chain) [periplasm] + 0.001831 Nicotinamide adenine dinucleotide [cytosol] + 0.000447 Nicotinamide adenine dinucleotide phosphate [cytosol] + 0.013013 Ammonium [cytosol] + 0.000323 Nickel [cytosol] + 0.017868 Phosphatidylethanolamine (dihexadecanoyl, n-C16:0) [cytosol] + 0.045946 Phosphatidylethanolamine (dihexadecanoyl, n-C16:0) [periplasm] + 0.054154 Phosphatidylethanolamine (dihexadec-9enoyl, n-C16:1) [cytosol] + 0.02106 Phosphatidylethanolamine (dihexadec-9enoyl, n-C16:1) [periplasm] + 0.185265 L-Phenylalanine [cytosol] + 0.000223 Protoheme [cytosol] + 0.221055 L-Proline [cytosol] + 0.000223 Pyridoxal 5'-phosphate [cytosol] + 0.000223 Riboflavin [cytosol] + 0.215792 L-Serine [cytosol] + 0.000223 Siroheme [cytosol] + 0.004338 Sulfate [cytosol] + 0.000223 5,6,7,8-Tetrahydrofolate [cytosol] + 0.000223 Thiamine diphosphate [cytosol] + 0.253687 L-Threonine [cytosol] + 0.056843 L-Tryptophan [cytosol] + 0.137896 L-Tyrosine [cytosol] + 5.5e-05 Undecaprenyl diphosphate [cytosol] + 0.144104 UTP [cytosol] + 0.423162 L-Valine [cytosol] + 0.000341 Zinc [cytosol] => 53.95 ADP [cytosol] + 53.95 H+ [cytosol] + 53.9457 Phosphate [cytosol] + 0.773903 Diphosphate [cytosol]